# Purine regulon

Organism: Vibrio vulnificus CMCP6
Source: RegPrecise 3
Regulator type: RNA regulatory element
Size: 1 genes in 1 operons
Method: comparative genomics reconstruction; positions are relative to the first gene's start codon

Regulated operons:
- add. Element: ACTTTCGGCGATCAA... at -122 (score 68.4). Genes: add (VV20468): Adenosine deaminase (EC 3.5.4.4).

Biological process: Purine metabolism
Effector: Guanine; Adenine
Regulator family: RF00167
Regulog: Purine - Vibrionales
